Compound: Morpholine
KEGG compound C14452
Also called: Tetrahydro-1,4-oxazine

[Properties]
* Formula: C4H9NO
* Exact mass: 87.0684
* Mol weight: 87.12

[Cross-references]
* CAS: 110-91-8
* PubChem: 17395452
* ChEBI: 34856
* PDB-CCD: 6LR[PDBj]
* J-GLOBAL: J2.453H
